Pathway figure: Lung-Centric Inflammation of COVID-19: Potential Modulation by Vitamin D
Paper: Lung-Centric Inflammation of COVID-19: Potential Modulation by Vitamin D. Hana. M. A. Fakhoury, et al. Nutrients. 2021 Jul;13(7):2216. PMC8308422, F1

Caption: Impact of vitamin D/VDR signaling at various junctures of lung-centric inflammation and immunothrombosis. Experimentally verified inhibitory pathways are indicated with red dashed arrows while an ambiguous pathway is indicated with a blue dashed arrow. As addressed in the text, VDR signaling inhibits the response of alveolar macrophages to viral infection at the level of (1) NFκB signaling and (2) inflammasome activation, thereby preventing neutrophil recruitment and activation (3). The impact of VDR signaling on NET generation (4) may be context-dependent; VDR can promote or inhibit NETs. VDR signaling inhibits thrombosis (5) by interfering with platelet function and fibrin generation. VDR: Vitamin D Receptor; NETs: Neutrophil Extracellular Traps.
